Organism: Leptospira interrogans serogroup Icterohaemorrhagiae serovar copenhageni (strain Fiocruz L1-130)

Sub-pathway: isopentenyl diphosphate from 1-deoxy-D-xylulose 5-phosphate
Step 1 of 6: 1-deoxy-D-xylulose 5-phosphate reductoisomerase, gene dxr (LIC_10856), UniProt Q72U08, EC 1.1.1.267
  1-deoxy-D-xylulose 5-phosphate + NADPH + H(+) => 2-C-methyl-D-erythritol 4-phosphate + NADP(+) [RHEA:13717]
  Cofactors: Mg(2+), Mn(2+)
  Function: Catalyzes the NADPH-dependent rearrangement and reduction of 1-deoxy-D-xylulose-5-phosphate (DXP) to 2-C-methyl-D-erythritol 4-phosphate (MEP).
  Evidence for the pathway: by sequence model
Step 2 of 6: 2-C-methyl-D-erythritol 4-phosphate cytidylyltransferase, gene ispD (LIC_12617), UniProt Q72P59, EC 2.7.7.60
  2-C-methyl-D-erythritol 4-phosphate + CTP + H(+) = 4-CDP-2-C-methyl-D-erythritol + diphosphate [RHEA:13429]
  Function: Catalyzes the formation of 4-diphosphocytidyl-2-C-methyl-D-erythritol from CTP and 2-C-methyl-D-erythritol 4-phosphate (MEP).
  Evidence for the pathway: by sequence model
Step 3 of 6: 4-diphosphocytidyl-2-C-methyl-D-erythritol kinase, gene ispE (LIC_10426), UniProt Q72V75, EC 2.7.1.148
  4-CDP-2-C-methyl-D-erythritol + ATP = 4-CDP-2-C-methyl-D-erythritol 2-phosphate + ADP + H(+) [RHEA:18437]
  Evidence for the pathway: by sequence model
Step 4 of 6: 2-C-methyl-D-erythritol 2,4-cyclodiphosphate synthase, gene ispF (LIC_10610), UniProt Q72UP7, EC 4.6.1.12
  4-CDP-2-C-methyl-D-erythritol 2-phosphate = 2-C-methyl-D-erythritol 2,4-cyclic diphosphate + CMP [RHEA:23864]
  Cofactors: a divalent metal cation
  Function: Involved in the biosynthesis of isopentenyl diphosphate (IPP) and dimethylallyl diphosphate (DMAPP), two major building blocks of isoprenoid compounds. Catalyzes the conversion of 4-diphosphocytidyl-2-C-methyl-D-erythritol 2-phosphate (CDP-ME2P) to 2-C-methyl-D-erythritol 2,4-cyclodiphosphate (ME-CPP) with a corresponding release of cytidine 5-monophosphate (CMP).
  Evidence for the pathway: by sequence model
Step 5 of 6: 4-hydroxy-3-methylbut-2-en-1-yl diphosphate synthase (flavodoxin), gene ispG (LIC_10955), UniProt Q72TR2, EC 1.17.7.3
  (2E)-4-hydroxy-3-methylbut-2-enyl diphosphate + oxidized [flavodoxin] + H2O + 2 H(+) = 2-C-methyl-D-erythritol 2,4-cyclic diphosphate + reduced [flavodoxin] [RHEA:43604]
  Cofactors: [4Fe-4S] cluster
  Evidence for the pathway: by sequence model
Step 6 of 6: 4-hydroxy-3-methylbut-2-enyl diphosphate reductase, gene ispH (LIC_11529), UniProt Q72S57, EC 1.17.7.4
  isopentenyl diphosphate + 2 oxidized [2Fe-2S]-[ferredoxin] + H2O = (2E)-4-hydroxy-3-methylbut-2-enyl diphosphate + 2 reduced [2Fe-2S]-[ferredoxin] + 2 H(+) [RHEA:24488]
  dimethylallyl diphosphate + 2 oxidized [2Fe-2S]-[ferredoxin] + H2O = (2E)-4-hydroxy-3-methylbut-2-enyl diphosphate + 2 reduced [2Fe-2S]-[ferredoxin] + 2 H(+) [RHEA:24825]
  Cofactors: [4Fe-4S] cluster
  Evidence for the pathway: by sequence model

Pathway: isopentenyl diphosphate biosynthesis via DXP pathway (isoprenoid biosynthesis) in Leptospira interrogans serogroup Icterohaemorrhagiae serovar copenhageni (strain Fiocruz L1-130).
